Possible Homo sapiens genes, matched automatically to the figure's text: CAV1, BMPR2, KCNK3, SMAD5, SMAD1, SMAD4

Caption: From genetics to pharmacological treatment.Notes: Bone morphogenetic protein receptor II, BMPR-II; BMP-responsive element, BRE; Caveolin-1, CAV1; 12-kDa FK506-binding protein, FKBP12. BMP-II signaling in pulmonary vascular endothelial cells may be mediated by the ligands BMP9 and BMP10 through the ALK1/BMPR2 receptor complex. Endoglin may serve as an accessory receptor. Pathway may be mediated via phosphorylation of the receptor Smads (Smad1, 5 and 8), which in turn may interact with Smad4 and translocate to the nucleus, modulating genes that contain BREs. CAV1 may promote receptor colocalization, while KCNK3 encodes a potassium channel that may enhance pulmonary vascular tone. Genes that are mutated in HPAH are in bold. Potential therapeutic strategies targeted to these signaling pathways may include: administration of BMP9 ligand, enhancing availability of functional BMPR2 receptors (hydroxychloroquine, etanercept), enhancing readthrough of nonsense mutations to restore functional BMPR2 or Smad8 protein (ataluren), promoting downstream signaling by relieving FKBP12 inhibition of BMP type 1 receptors (FK506), enhancing CAV1-mediated receptor recruitment (elafin), or recovering KCNK3 potassium-channel current (ONO-RS-082). Adapted with permission from Morrell NW, Aldred MA, Chung WK, et al. Genetics and genomics of pulmonary arterial hypertension. Eur Respir J. 2019;53(1):1801899.
Paper: Identifying Potential Mutations Responsible for Cases of Pulmonary Arterial Hypertension. Emmanuel Eroume-A Egom, et al. Appl Clin Genet. 2021;14:113-124. PMC7958998, F2
Pathway figure: From genetics to pharmacological treatment.Notes: Bone morphogenetic protein receptor II, BMPR-II; BMP-responsive element, BRE; Caveolin-1, CAV1; 12-kDa FK506-binding protein, FKBP12
